MNXR144665: mannose-(inositol-P)2-ceramide synthase (ceramide-2, 26C), yeast specific

Reaction: mannose-(inositol-P)2-ceramide, ceramide-2 (24C), yeast-specific + 1,2-Diacylglycerol, yeast-specific = 1-Phosphatidyl-myo-inositol + mannose-inositol phosphorylceramide, ceramide-2 (24C), yeast-specific
Not balanced or not checked.
Compounds:
- mannose-(inositol-P)2-ceramide, ceramide-2 (24C), yeast-specific (MNXM12204; seedM:cpd15255)
- 1,2-Diacylglycerol, yeast-specific (MNXM90149; seedM:cpd15192)
- 1-Phosphatidyl-myo-inositol (MNXM730340; seedM:cpd11822)
- mannose-inositol phosphorylceramide, ceramide-2 (24C), yeast-specific (MNXM8860; seedM:cpd15261)

The same reaction in each source database:
- ModelSEED rxn09591 (mannose-(inositol-P)2-ceramide synthase (ceramide-2, 26C), yeast specific; MIP2CS224_SC): 0.01 1-Phosphatidyl-myo-inositol + 0.01 mannose-inositol phosphorylceramide, ceramide-2 (24C), yeast-specific = 0.01 1,2-Diacylglycerol, yeast-specific + 0.01 mannose-(inositol-P)2-ceramide, ceramide-2 (24C), yeast-specific
